Death receptor mediated (extrinsic) pathway of apoptosis
Apoptosis: a mechanism of acute and chronic liver injury. M E Guicciardi, et al. Gut. 2005 Jul;54(7):1024-1033. PMC1774601, Figure 2

Death receptor mediated (extrinsic) pathway of apoptosis. Schematic representation of signalling through the main death receptors (Fas/CD95, tumour necrosis factor receptor 1 (TNF-R1), tumour necrosis factor related apoptosis inducing ligand receptors 1 and 2 (TRAIL-R1 and TRAIL-R2)). Engagement of death receptors by their cognate ligands results in oligomerisation of the receptor and recruitment of adaptor proteins (Fas associated protein with death domain (FADD), TNF-R1 associated death domain protein (TRADD)), which in turn bind the inactive initiator caspase-8 and/or -10. The resulting complex is referred to as the death inducing signalling complex (DISC). The close proximity of several procaspase molecules results in activation of the caspase by self processing. Active initiator caspases can directly activate downstream caspases such as caspase-3, -6, and -7, or engage the mitochondrial pathway of apoptosis by cleavage and activation of the BH3 only protein Bid (see fig 3 for details).

Automatic matches of the figure's words to Homo sapiens gene names (unchecked): FAS, BID, FADD, TRADD
